A compound

Properties:
  Formula: C21H26O3
  Exact mass: 326.1882
  Mol weight: 326.43

Classification:
  Anatomical Therapeutic Chemical (ATC) classification > G GENITO URINARY SYSTEM AND SEX HORMONES > G03 SEX HORMONES AND MODULATORS OF THE GENITAL SYSTEM > G03C ESTROGENS > G03CB Synthetic estrogens, plain > G03CB04 this compound

Name of this compound: Moxestrol
KEGG compound C14757
Also called: 11beta-Methoxy-17alpha-ethinylestradiol; 17alpha-Ethinyl-11beta-methoxy-1,3,5(10)-estratrien-3,17-diol

Comment:
  ATC code: G03CB04

Cross-references:
  CAS: 34816-55-2
  PubChem: 17395755
  ChEBI: 34857
  J-GLOBAL: J17.707E
